Organism: Saccharomyces cerevisiae S288C
Source: YHTP2008, clusters from affinity purification and mass spectrometry

Subunits:
PPH3
PSY2
PSY4
RRD1
SPT5

Related known complex: histone H2A phosphatase complex; Tap42p-Sit4p-Rrd1p complex; DSIF complex

Complex: High-throughput cluster 98